Type: protein
Organism: Homo sapiens

Curated causal relations that act on it:
CTDSPL2 (CTD small phosphatase-like protein 2) increases the expression of [this protein] by transcriptional regulation (indirect).
  Evidence (PMID 20932329; Homo sapiens; Regulation of transcription): CTD small phosphatase like 2 (CTDSPL2) can increase ε- and γ-globin gene expression in K562 cells and CD34+ cells derived from umbilical cord blood.

KLF11 (Krueppel-like factor 11) increases the expression of [this protein] by transcriptional regulation (indirect).
  Evidence (PMID 10207080; Homo sapiens; Regulation): Transfection of K562 cells with FKLF cDNA enhanced the expression of the endogenous epsilon- and gamma-globin genes, suggesting an in vivo role of FKLF in fetal and embryonic globin gene expression.

KLF2 (Krueppel-like factor 2) increases the expression of [this protein] by transcriptional regulation (indirect).
  Evidence (PMID 15947087; Mus musculus; Regulation of expression): Our results show that KLF2 positively regulates the human (ε) and murine (Ey and βh1) embryonic globin genes at both E10.5 and E12.5, in the yolk sac, which is the site of primitive erythropoiesis.

NFE2 (Transcription factor NF-E2 45 kDa subunit) increases the expression of [this protein] by transcriptional regulation (indirect).
  Evidence (PMID 16287851; Mus musculus, erythroleukemia cell; Regulation of expression): NF-E2 is a transcription activator for the regulation of a number of erythroid- and megakaryocytic lineage-specific genes. Here we present evidence that the large subunit of mammalian NF-E2, p45, is sumoylated in vivo in human erythroid K562 cells. we demonstrated by stable transfection assay that only the wild-type p45, but not its mutant form p45 (K368R), could efficiently rescue β-globin gene expression in the p45-null, erythroid cell line CB3. These data together point to a model of mammalian β-like globin gene activation by sumoylated p45/NF-E2 in erythroid cells.

Regulated entity: HBE1
Identifier: P02100
Protein name: Hemoglobin subunit epsilon